Organism: Homo sapiens
Source: CollecTRI2
Regulator class: transcription cofactor
Content: signed links from curated resources and from text mining of abstracts (ExTRI2); counts in brackets are statements of an increase or a decrease

Activated targets (15):
- AKT1 (AKT serine/threonine kinase 1): ExTRI2; PMID 36170453, 29762880
- BAK1 (BCL2 antagonist/killer 1): ExTRI2; PMID 28079123
- BCL2 (BCL2 apoptosis regulator): ExTRI2; PMID 29762880, 26237181
- BECN1 (beclin 1): ExTRI2; PMID 36587218
- CDH2 (cadherin 2): ExTRI2; PMID 28977927, 35548737
- CHUK (component of inhibitor of nuclear factor kappa B kinase complex): ExTRI2; PMID 25510414
- CXCL8 (C-X-C motif chemokine ligand 8): ExTRI2; PMID 37019306
- IL1B (interleukin 1 beta): ExTRI2; PMID 37019306
- IRF1 (interferon regulatory factor 1): ExTRI2; PMID 23670564
- JUN (Jun proto-oncogene, AP-1 transcription factor subunit): GOA; PMID 23077300
- MAP1LC3A (microtubule associated protein 1 light chain 3 alpha): ExTRI2; PMID 30011088
- MAPK1 (mitogen-activated protein kinase 1): ExTRI2 (3 up, 0 down); PMID 34558381, 36587218
- MAPK14 (mitogen-activated protein kinase 14): ExTRI2 (2 up, 0 down); PMID 34558381
- MTOR (mechanistic target of rapamycin kinase): ExTRI2 (2 up, 0 down); PMID 36587218, 29762880
- VIM (vimentin): ExTRI2; PMID 35548737, 28977927

Repressed targets (10):
- IFNL1 (interferon lambda 1): ExTRI2; PMID 37882560
- CCL5 (C-C motif chemokine ligand 5): ExTRI2; PMID 37882560
- PRKAA2 (protein kinase AMP-activated catalytic subunit alpha 2): ExTRI2; PMID 36587218
- CDH1 (cadherin 1): ExTRI2; PMID 35548737, 28977927
- PHLPP2 (PH domain and leucine rich repeat protein phosphatase 2): ExTRI2 (0 up, 2 down); PMID 38199981
- CCL3 (C-C motif chemokine ligand 3): ExTRI2; PMID 37882560
- SQSTM1 (sequestosome 1): ExTRI2 (0 up, 2 down); PMID 30011088
- NFKBIA (NFKB inhibitor alpha): ExTRI2; PMID 32814880
- IVNS1ABP (influenza virus NS1A binding protein): ExTRI2; PMID 36042495
- NUP62 (nucleoporin 62): ExTRI2; PMID 36587218

Targets with no sign in the literature, given a positive sign by the database's default rules (15):
- CCND1 (cyclin D1): ExTRI2; PMID 28977927, 29762880
- CASP3 (caspase 3): ExTRI2; PMID 29762880
- IL2RA (interleukin 2 receptor subunit alpha): ExTRI2; PMID 17970695
- TP53 (tumor protein p53): ExTRI2; PMID 29762880
- SPHK2 (sphingosine kinase 2): ExTRI2; PMID 37258577
- DCTN6 (dynactin subunit 6): ExTRI2; PMID 28977927
- SNAI1 (snail family transcriptional repressor 1): ExTRI2; PMID 28977927
- BAX (BCL2 associated X, apoptosis regulator): ExTRI2; PMID 29762880
- CDK4 (cyclin dependent kinase 4): ExTRI2; PMID 29762880
- NFE2L2 (NFE2 like bZIP transcription factor 2): ExTRI2; PMID 35636015
- NFKB1 (nuclear factor kappa B subunit 1): TRRUST; PMID 21651891
- FOXO4 (forkhead box O4): ExTRI2; PMID 26237181
- KAT2A (lysine acetyltransferase 2A): ExTRI2; PMID 37415153
- RELA (RELA proto-oncogene, NF-kB subunit): TRRUST; PMID 21651891
- RPS6KB1 (ribosomal protein S6 kinase B1): ExTRI2; PMID 29762880

Regulator: TRIM22 (tripartite motif containing 22)
